Organism: Escherichia coli O45:K1 (strain S88 / ExPEC)

Member: Chitooligosaccharide deacetylase, gene chbG (ECS88_1785), UniProt B7MAU4, EC 3.5.1.105
  N,N'-diacetylchitobiose + H2O = N-acetyl-beta-D-glucosaminyl-(1->4)-D-glucosamine + acetate [RHEA:27469]
  diacetylchitobiose-6'-phosphate + H2O = N'-monoacetylchitobiose-6'-phosphate + acetate [RHEA:35083]
  Cofactors: Mg(2+)
  Location: Cytoplasm
  Evidence for the pathway: by sequence model

Pathway: chitin degradation (glycan degradation) in Escherichia coli O45:K1 (strain S88 / ExPEC).
